2-Oxopropyl-CoM (cpd08336) in ModelSEED biochemistry

formula C5H9O4S2, charge -1, mass 197.0; SMILES CC(=O)CSCCS(=O)(=O)[O-]; InChIKey CRNXHFXAXBWIRH-UHFFFAOYSA-M

Synonyms: 2-(2-Oxopropylthio)ethanesulfonate; 2-[(2-oxopropyl)sulfanyl]ethane-1-sulfonate; 2-[(2-oxopropyl)sulfanyl]ethanesulfonate; 2-oxopropyl-CoM anion; 2-oxopropyl-coenzyme M; 2-oxopropyl-coenzyme M(1-)

KEGG C11497; MetaCyc 2-OXOPROPYL-COM; ChEBI 57552

Formed in:
- NAD + 2-(R)-Hydroxypropyl-CoM <=> NADH + H+ + 2-Oxopropyl-CoM (rxn03959, EC 1.1.1.268)
- NAD + 2-(S)-Hydroxypropyl-CoM <=> NADH + H+ + 2-Oxopropyl-CoM (rxn03960, EC 1.1.1.269)
- NADP + Acetoacetate + CoM <=> NADPH + CO2 + 2-Oxopropyl-CoM (rxn03979, EC 1.8.1.5)